Organism: Bacillus subtilis 168
Source: SubtiWiki

Genes in order:
1. xylA (BSU_17600): xylose isomerase
2. xylB (BSU_17610): xylulokinase

Repressed by: ccpA, xylR
Sigma factor: sigA

Operon: xylA to xylB operon
